ANXA9 (annexin A9)
Signalling relations curated in SPIKE. Organism: Homo sapiens.

- Interacts with: ARHGEF10L (Y2H) [PMID 16169070, 17145710]; COXFA4L2 (Y2H) [PMID 16169070]